MNXR115279: ribonuclease P

Reaction: a tRNA fragment + a tRNA precursor with a short 3' extension = a tRNA precursor with a 5' extension and a short 3' extension + H2O
Not balanced or not checked.
Compounds:
- a tRNA fragment (MNXM164495; metacycM:tRNA-fragment)
- a tRNA precursor with a short 3' extension (MNXM8464; metacycM:CPD0-2353)
- a tRNA precursor with a 5' extension and a short 3' extension (MNXM6226; metacycM:CPD0-2352)
- H2O (WATER; mnx:WATER), H2O, charge 0, SMILES [H]O[H]
EC numbers: 3.1.26.5 (ribonuclease P)

The same reaction in each source database:
- MetaCyc 3.1.26.5-RXN: a tRNA precursor with a 5' extension and a short 3' extension + H2O => a tRNA precursor with a short 3' extension + a tRNA fragment
